pathway: Geraniol degradation

ModelSEED model template for fungi. Each reaction is followed by the functional roles that bring it into a model.

3-Hydroxy-3-(4-methylpent-3-en-1-yl)glutaryl-CoA <=> H2O + Isohexenyl-glutaconyl-CoA (rxn02496; conditional)
NADP + Geraniol <=> NADPH + H+ + Geranial (rxn02557; conditional)
  requires: geraniol dehydrogenase (EC 1.1.1.183)
H2O + NAD + Geranial <=> NADH + 2 H+ + Geranic acid (rxn07875; conditional)
NADP + Nerol <=> NADPH + H+ + Neral (rxn07872; conditional)
  requires: geraniol dehydrogenase (EC 1.1.1.183)
Neral <=> Geranial (rxn07888; gapfilling)
NADP + beta-Citronellol <=> NADPH + H+ + (R)-(+)-Citronellal (rxn07873; conditional)
  requires: geraniol dehydrogenase (EC 1.1.1.183)
H2O + NAD + (R)-(+)-Citronellal <=> NADH + 2 H+ + Citronellate (rxn07876; conditional)
ATP + CoA + Citronellate <=> PPi + AMP + Citronellyl-CoA (rxn07877; conditional)
NADP + (-)-Citronellol <=> NADPH + H+ + (S)-(-)-Citronellal (rxn07874; conditional)
  requires: geraniol dehydrogenase (EC 1.1.1.183)
H2O + NAD + (S)-(-)-Citronellal <=> NADH + 2 H+ + Citronellate (rxn07885; conditional)
3-Hydroxy-3-(4-methylpent-3-en-1-yl)glutaryl-CoA <=> Acetate + 7-Methyl-3-oxo-6-octenoyl-CoA (rxn07879; conditional)
CoA + 7-Methyl-3-oxo-6-octenoyl-CoA <=> Acetyl-CoA + 5-Methylhex-4-enoyl-CoA (rxn07880; conditional)
CoA + 5-Methyl-3-oxo-4-hexenoyl-CoA <=> Acetyl-CoA + Dimethylacryloyl-CoA (rxn07884; conditional)
FAD + 5-Methylhex-4-enoyl-CoA <=> FADH2 + (2E)-5-Methylhexa-2,4-dienoyl-CoA (rxn07881; conditional)
H2O + (2E)-5-Methylhexa-2,4-dienoyl-CoA <=> 3-Hydroxy-5-methylhex-4-enoyl-CoA (rxn07882; conditional)
NAD + 3-Hydroxy-5-methylhex-4-enoyl-CoA <=> NADH + H+ + 5-Methyl-3-oxo-4-hexenoyl-CoA (rxn07883; conditional)
  requires: 3-hydroxyacyl-CoA dehydrogenase (EC 1.1.1.35)
CoA + H+ + Geranic acid <=> H2O + trans-Geranyl-CoA (rxn07886; conditional)
trans-Geranyl-CoA <=> Geranoyl-CoA (rxn07887; conditional)